superpathway of putrescine biosynthesis

Organisms with evidence: Arabidopsis thaliana col, Avena sativa, Brassica juncea, Capsicum annuum, Datura stramonium, Dianthus caryophyllus, Glycine max, Malus domestica, Nicotiana tabacum, Oryza sativa, Pisum sativum, Solanum lycopersicum, Theobroma cacao
Source: MetaCyc

Reaction steps:
1. L-arginine + H+ => agmatine + CO2 (EC 4.1.1.19; ARGDECARBOX-RXN)
   enzyme: arginine decarboxylase [Pisum sativum], encoded by ADC (Q43075)
   enzyme: arginine decarboxylase [Pseudomonas aeruginosa], encoded by speA (PA4839)
   enzyme: arginine decarboxylase [Avena sativa], encoded by SPE1 (P22220)
   enzyme: arginine decarboxylase [Brassica juncea], encoded by MADC3 (Q9M617), MADC2 (Q9M618)
   enzyme: arginine decarboxylase, gene not recorded; cofactors: pyridoxal 5'-phosphate
   enzyme: arginine decarboxylase, degradative [Escherichia coli], encoded by adiA (b4117); cofactors: pyridoxal 5'-phosphate; inhibited by spermidine (competitive), a guanido compound (competitive), L-ornithine (competitive), L-lysine (competitive), a ureido compound (competitive); located in cytosol
   enzyme: arginine decarboxylase [Solanum lycopersicum], encoded by ADC (P49726)
   enzyme: pyruvoyl-dependent arginine decarboxylase, gene not recorded (protein arginine decarboxylase proenzyme cleavage product α subunit + arginine decarboxylase proenzyme cleavage product β subunit)
   enzyme: arginine decarboxylase, biosynthetic [Escherichia coli], encoded by speA (b2938); cofactors: pyridoxal 5'-phosphate, Mg2+; inhibited by α-difluoromethylarginine, (E)-α-monofluoromethyldehydroarginine, spermidine, α-monofluoromethylarginine, α-ethynylagmatine, α-monofluoromethylagmatine, α-allenylagmatine, putrescine (competitive); located in periplasm (sensu Gram-negative Bacteria)
   enzyme: arginine decarboxylase [Campylobacter jejuni], encoded by speA (A5KI48); cofactors: pyridoxal 5'-phosphate
   enzyme: arginine decarboxylase [Homo sapiens], encoded by ADC (Q96A70)
   enzyme: arginine decarboxylase [Bacillus subtilis], encoded by speA; located in cytosol
   enzyme: arginine decarboxylase [Thermococcus kodakarensis], encoded by pdaD
2. H2O + L-arginine <=> urea + L-ornithine (EC 3.5.3.1; ARGINASE-RXN)
   enzyme: arginase [Solanum lycopersicum], encoded by ARG2 (Q5UNS1), ARG1 (Q5UNS2)
   enzyme: arginase, gene not recorded; cofactors: Mn2+; inhibited by L-ornithine (competitive)
   enzyme: arginase [Saccharomyces cerevisiae], encoded by CAR1 (YPL111W); cofactors: Zn2+, Mn2+
   enzyme: arginase [Homo sapiens], encoded by ARG2 (P78540); cofactors: Mn2+; inhibited by L-citrulline (noncompetitive), L-norvaline (noncompetitive), L-valine (noncompetitive), L-isoleucine (noncompetitive), L-proline (noncompetitive), L-leucine (competitive), boric acid (noncompetitive); located in mitochondrion
   enzyme: arginase [Agrobacterium tumefaciens], encoded by arcA (Atu6018); activated by Mn2+ (allosteric), L-arginine; inhibited by L-ornithine (competitive), agmatine, putrescine
   enzyme: arginase [Homo sapiens], encoded by ARG1 (P05089); activated by L-ornithine (allosteric), Mn2+ (allosteric); inhibited by L-lysine (competitive), D-octopine (noncompetitive), L-canavanine (noncompetitive), L-arginino-succinate (noncompetitive), L-homoarginine (competitive); located in cytoplasm
   enzyme: arginase [Arabidopsis thaliana], encoded by arginase (At4g08900)
   enzyme: arginase [Bacillus subtilis], encoded by rocF
3. L-ornithine + H+ => putrescine + CO2 (EC 4.1.1.17; ORNDECARBOX-RXN)
   enzyme: ornithine decarboxylase [Homo sapiens], encoded by ODC1 (P11926); cofactors: pyridoxal 5'-phosphate
   enzyme: ornithine decarboxylase [Datura stramonium], encoded by ODC (P50134)
   enzyme: ornithine decarboxylase [Saccharomyces cerevisiae], encoded by SPE1 (YKL184W)
   enzyme: ornithine decarboxylase [Escherichia coli], encoded by speF (b0693); cofactors: pyridoxal 5'-phosphate; activated by ppGpp, GDP, pppGpp, GTP; located in cytosol
   enzyme: ornithine decarboxylase [Capsicum annuum], encoded by ODC (Q8S3N2)
   enzyme: ornithine decarboxylase [Solanum lycopersicum], encoded by odc (O22616)
   enzyme: ornithine decarboxylase, gene not recorded (protein ornithine decarboxylase subunit); inhibited by difluoromethylornithine (irreversible)
   enzyme: ornithine decarboxylase [Escherichia coli], encoded by speC (b2965); cofactors: pyridoxal 5'-phosphate; activated by GTP; inhibited by L-threonine 3-O-phosphate (noncompetitive), ppGpp, antizyme (noncompetitive), monofluoromethylputrescine, monofluoromethylornithine, putrescine (competitive), O-phospho-L-serine (noncompetitive), spermidine (competitive), O-phospho-L-tyrosine (noncompetitive); located in cytosol
   enzyme: ornithine decarboxylase [Pseudomonas aeruginosa], encoded by speC
4. H2O + agmatine => urea + putrescine (EC 3.5.3.11; AGMATIN-RXN)
   enzyme: agmatinase [Bacillus subtilis], encoded by speB (BSU37490); cofactors: Mn2+
   enzyme: agmatinase [Homo sapiens], encoded by AGMAT (Q9BSE5); located in mitochondrion
   enzyme: agmatinase [Escherichia coli], encoded by speB (b2937); cofactors: Mn2+; inhibited by EDTA, EGTA, L-arginine (competitive), L-ornithine (noncompetitive); located in cytosol
   follows step 1

Genes (20): ADC, speA, SPE1, MADC3, adiA, MADC2, pdaD, ARG2, CAR1, arcA, ARG1, arginase, rocF, ODC1, ODC, speF, odc, speC, speB, AGMAT

Identifier: PWY-6305
Synonyms: putrescine biosynthesis in plants; ODC and ADC putrescine biosynthesis
Pathway class: Putrescine Biosynthesis
Sub-pathways: L-arginine degradation III (arginine decarboxylase/agmatinase pathway); putrescine biosynthesis I; putrescine biosynthesis III
Expected taxonomic range: Viridiplantae
References: PMID 15322128, 16531054, 8660289

Summary:
This pathway produces the polyamine putrescine. This metabolite like other polyamines is cationic and may be involved in interactions with proteins, DNA and RNA molecules. It particpates in the developmental and physiological functions as well as in aiding regulatory processes. In plants polyamines are also known to be stress molecules [PMID 16531054]. The biosynthesis of putrescine in plants occurs via either the ornithine decarboxylase or arginine decarboxylase route, sometimes by both, unlike putrescine biosynthesis in microbes, where either one of these routes are exclusively followed. The pathway depicted here is one where the two routes are connected in plants. In tobacco, putrescine is a precursor of nicotine which is a powerful anti-herbivore toxin. Nicotine is induced by wounding or by elicitation by methyljasmonate treatment. The enzymes of this pathway are recruited during stress and characterized by high transcript accumulation during the stress periods [PMID 15322128].

Polyamines also accumulate in plant organs as conjugates of hydrocinnamate, formed by an amide bond. The polyamines are stored in organs in any one predominant form of the conjugated putrescine [PMID 8660289].
